Curated chemical-gene interactions, Comparative Toxicogenomics Database
Organism: Gallus gallus

Effects on cell and tissue processes:
- the compound inhibits the reaction [Microcystins results in increased cell death], in Enterocytes (PMID 1509499)

Compound: Sulfobromophthalein (MeSH D013448)
